Npc2e, Niemann-Pick type C-2e (Drosophila melanogaster)

Lipid-related gene in the LIPID MAPS Proteome Database (LMP009057). Gene ID 326136. UniProt Q9VH33.

Synonyms: CG31410; CG3928; Dmel\CG31410; npc2e
Map Location: 85F8-85F8
GO function: lipid antigen binding (IDA); lipopolysaccharide binding (IDA); lipoteichoic acid binding (IDA); peptidoglycan binding (IDA)
GO process: peptidoglycan recognition protein signaling pathway (IMP); sterol transport (ISS)
GO component: extracellular space (IDA)
Domains: Immunoglobulin E-set; MD-2-related lipid-recognition domain